A KEGG ortholog group

Pathways:
  Plant-pathogen interaction (map04626)

Functional classification:
  KEGG Orthology (KO) > Brite Hierarchies > Protein families: metabolism > Protein kinases
  Protein kinases > Serine/threonine kinases: Other > Other

Name of this ortholog: receptor kinase-like protein
KEGG ortholog K13437
Symbol: XA21

Genes in model organisms:
  Oryza sativa japonica (Japanese rice): 107276510

References:
  Song WY et al. A receptor kinase-like protein encoded by the rice disease resistance gene, Xa21. Science 270:1804-6 (1995) PMID:8525370
